Pathway figure: Glucose metabolism pathway
Paper: Integrated Metabolomics, Transcriptomics and Proteomics Identifies Metabolic Pathways Affected by Anaplasma phagocytophilum Infection in Tick Cells. Margarita Villar, et al. Mol Cell Proteomics. 2015 Dec;14(12):3154-3172. PMC4762615, Fig. 5

Caption: Glucose metabolism pathway. Simplified scheme of glucose metabolism pathway showing genes/proteins differentially expressed/represented or with no differences between infected and uninfected cells and biological processes affected in response to A. phagocytophilum infection of tick cells. Differences refer to infected versus uninfected tick cells. Discontinuous arrows indicate the presence of other enzymes in the pathway. Abbreviations: IAH, isoamyl acetate-hydrolizing esterase (ISCW002753, B7PB86); HK, hexokinase; GP, glucose-6-phosphatase (ISCW017459, B7PAR9); PK, pyruvate kinase; GS, glucose synthase; GSK, glycogen synthase (ISCW006570, B7PPS1); LDH, lactate dehydrogenase (ISCW013290, B7QA60); GDG, Glutamate dehydrogenase; PEPCK, Phosphoenolpyruvate carboxykinase; PEP, phosphoenolpyruvate; OAA, oxaloacetic acid. Accession numbers are listed for genes/proteins that did not change in expression/representation between infected and uninfected tick cells; the remaining accession numbers are given in .
